ytvI
Bacillus subtilis 168, DBTBS 4.1

Genes
Genes Synonyms Direction Genome position Function COG ID
ytvI
+ 2983164..2984279 COG0628R

Operon evidence: upstream and downstream genes are in the opposite direction
Reference: Eichenberger P, et al. (2003)

Promoters

Binding factor Regulation Location Absolute position Binding seq.(cis-element) Experimental evidence
SigE Promoter -33:+14 2983093..2983139 GTATTCATATTCAGCCGCAGCGTGAATACATATAAAAAATAGGACAT Eichenberger P, et al. (2003): AR, 5'-RACE-PCR

Terminator

Terminator sequence Absolute position Position from stop codon Free energy [kcal/mol] Downstream of
TAAAACGGCAGCCGTTTTTTCATGGCTGCCGTTTTTTATTTGATGA
     >>>>>>>>>>      <<<<<<<<<<
2984282..2984307
3..28
-19.5
ytvI
